Pathway figure: Availability and Metabolic Fate of Olive Phenolic Alcohols Hydroxytyrosol and Tyrosol in the Human GI Tract Simulated by the In Vitro GIDM–Colon Model
Paper: Availability and Metabolic Fate of Olive Phenolic Alcohols Hydroxytyrosol and Tyrosol in the Human GI Tract Simulated by the In Vitro GIDM–Colon Model. Maria Eleni Sakavitsi, et al. Metabolites. 2022 May;12(5):391. PMC9144922, F6

Caption: Suggested metabolism pathway of Tyr exposed for 2 to 24 h at colonic conditions (small intestine retentate, fecal slurry, pH: 5.8, anaerobic conditions, T = 37 °C). All metabolites detected (black color) or eliminated (grey color) during 24 h of colonic metabolism.
